Integrin-mediated mechanotransduction pathway of low-intensity continuous ultrasound in human chondrocytes
Integrin-mediated mechanotransduction pathway of low-intensity continuous ultrasound in human chondrocytes. Nicholas P. Whitney, et al. Ultrasound Med Biol. ;38(10):1734-1743. PMC3438336, F7

Following US-induced activation of integrin receptors, FAK autophosphorylates at Y397, which is a binding site for Src (; ). Src binds to FAK and is activated by autophosphorylation of Y416 in the activation loop of the kinase domain of Src (; ). The p130Cas docking protein binds to FAK and Src, forming an FAK-Src-p130Cas complex, and then Src phosphorylates p130Cas on Y249 (; ), which is a binding site for the CrkII adapter protein (; ). We propose that the binding and activation of CrkII leads to the phosphorylation and activation of Erk, which influences numerous cellular processes including proliferation, survival, migration, and a wide range of gene regulation; however, the pathway through which CrkII signals to Erk has not been elucidated in this study.

Candidate Homo sapiens genes, from OCR of the figure and alias matching: SRC, MAP2K2, BCAR1, MAPK1, MAPK3, MAP2K1, PTK2
